Organism: Homo sapiens
Source: UniProt family, family

Members (7):
1. TLE1, TLE2, TLE3, TLE4, TLE5, TLE6, TLE7

Category: WD repeat Groucho/TLE